MNXR109717: reaction in the MetaNetX namespace

Reaction: Reduced acceptor (MNXM1102419) + cyclohex-1-ene-1-carbonyl-CoA (MNXM3956) = cyclohexane-1-carbonyl-CoA (MNXM5111) + Acceptor (MNXM8975)
Not balanced or not checked.
Compounds:
- Reduced acceptor (MNXM1102419; keggC:C00030)
- cyclohex-1-ene-1-carbonyl-CoA (MNXM3956; chebi:76270), C28H40N7O17P3S, charge -4, SMILES CC(C)(COP(=O)([O-])OP(=O)([O-])OC[C@H]1O[C@@H](N2C=NC3=C2N=CN=C3N)[C@H](O)[C@@H]1OP(=O)([O-])[O-])[C@@H](O)C(=O)NCCC(=O)NCCSC(=O)C1=CCCCC1
- cyclohexane-1-carbonyl-CoA (MNXM5111; chebi:76271), C28H42N7O17P3S, charge -4, SMILES CC(C)(COP(=O)([O-])OP(=O)([O-])OC[C@H]1O[C@@H](N2C=NC3=C2N=CN=C3N)[C@H](O)[C@@H]1OP(=O)([O-])[O-])[C@@H](O)C(=O)NCCC(=O)NCCSC(=O)C1CCCCC1
- Acceptor (MNXM8975; keggC:C00028)
EC numbers: 1.3.-.-

The same reaction in each source database:
- KEGG R05619: Cyclohexane-1-carbonyl-CoA + Acceptor <=> Cyclohex-1-ene-1-carbonyl-CoA + Reduced acceptor
